Protein: CLCN1 (chloride voltage-gated channel 1)
Species: Homo sapiens
Database: PhosphoSitePlus regulatory sites
Protein type: Channel, chloride; Membrane protein, integral; Membrane protein, multi-pass; Transporter; Transporter, ion channel
UniProt: P35523

Modified sites with a known effect (3):
- T891 phosphorylation: LASFRNTtSTRKSTG | function: activity, induced | PMID 20511714
- S892 phosphorylation: ASFRNTTsTRKSTGA | function: activity, induced | PMID 20511714
- T893 phosphorylation: SFRNTTStRKSTGAP | function: activity, induced | PMID 20511714
